# all-trans-Neurosporene
KEGG compound C05431

Properties:
  Formula: C40H58
  Exact mass: 538.4539
  Mol weight: 538.89

Reactions:
  all-trans-zeta-Carotene + Reduced acceptor + Oxygen <=> all-trans-Neurosporene + 2 H2O + Acceptor (R04798, EC 1.3.5.6, 1.3.99.26)
  all-trans-Neurosporene + Reduced acceptor + Oxygen <=> Lycopene + Acceptor + 2 H2O (R04800, EC 1.3.5.6, 1.3.99.26)
  all-trans-Neurosporene <=> beta-Zeacarotene (R04801, EC 5.5.1.19)
  all-trans-Neurosporene <=> alpha-Zeacarotene (R06960, EC 5.5.1.18)
  all-trans-Neurosporene + H2O <=> Chloroxanthin (R07532, EC 4.2.1.131)
  15-cis-Phytoene + 3 Acceptor <=> all-trans-Neurosporene + 3 Reduced acceptor (R09691, EC 1.3.99.28)

Pathways:
  Carotenoid biosynthesis (map00906)
  Metabolic pathways (map01100)
  Biosynthesis of secondary metabolites (map01110)

Classification:
  Lipids > PR  Prenol lipids > PR01 Isoprenoids > PR0107 C40 isoprenoids (tetraterpenes)

Cross-references:
  CAS: 502-64-7
  PubChem: 7795
  ChEBI: 16833
  LIPIDMAPS: LMPR01070086
  KNApSAcK: C00000912
  NIKKAJI: J12.234C
